A KEGG ortholog group

Functional classification:
* KEGG Orthology (KO) > Brite Hierarchies > Protein families: signaling and cellular processes > Transporters
* Transporters > Solute carrier family (SLC) > SLC16: Monocarboxylate transporter
* Transporters > Major facilitator superfamily (MFS) > Organic acid transporters > Monocarboxylate transporter (MCT) family

The ortholog described above: MFS transporter, MCT family, solute carrier family 16 (monocarboxylic acid transporters), member 11
KEGG ortholog K08188
Symbol: SLC16A11

Genes in model organisms:
* Homo sapiens (human): SLC16A11
* Mus musculus (house mouse): Slc16a11
* Rattus norvegicus (rat): Slc16a11

Cross-references:
* TC: 2.A.1.13

References:
* Halestrap AP. The SLC16 gene family - structure, role and regulation in health and disease. Mol Aspects Med 34:337-49 (2013) doi:10.1016/j.mam.2012.05.003
